GMP biosynthesis in Nostoc punctiforme (strain ATCC 29133 / PCC 73102)

Class: Purine metabolism

Sub-pathway: GMP from XMP (L-Gln route)
Step 1 of 1: GMP synthase [glutamine-hydrolyzing], gene guaA (Npun_R0710), UniProt B2J9G3, EC 6.3.5.2
  XMP + L-glutamine + ATP + H2O = GMP + L-glutamate + AMP + diphosphate + 2 H(+) [RHEA:11680]
  Evidence for the pathway: by sequence model
